EC 2.1.1.9: thiol S-methyltransferase (BRENDA) (part 1 of 2)
Reaction: S-adenosyl-L-methionine + a thiol = S-adenosyl-L-homocysteine + a methyl thioether
Class: Transferases > Transferring one-carbon groups > Methyltransferases
Synonyms: AtHOL1, CrSMT1, HMT, HMT/HTMT, HTMT, Met S-methyltransferase, methionine S-methyltransferase, methyltransferase, thiol, MMT, OsHOL1, OsHOL2, PpSABATH1, S-adenosyl-L-methionine-dependent halide/thiol methyltransferase, S-adenosylmethionine-dependent halide/thiol methyltransferase, S-methyltransferase, S-methyltransferase 1, SABATH methyltransferase, SAM-dependent halide methyltransferase, thiol methyltransferase, thiol S-methyltransferase, TMT
MetaCyc pathways: dimethyl sulfide biosynthesis from methionine; glutathione-mediated detoxification II; methylhalides biosynthesis (plants); seleno-amino acid detoxification and volatilization III; sulfur volatiles biosynthesis
KEGG pathways: Drug metabolism - other enzymes; Selenocompound metabolism

Protein in Rattus norvegicus: studied in [Kim 2001, Borchardt 1978, Weisiger 1979, Bremer 1961, Weisiger 1981, Weisiger 1980]
Reaction and mechanism in Rattus norvegicus: S-adenosyl-L-methionine + a thiol = S-adenosyl-L-homocysteine + a methyl thioether (mechanism) [Weisiger 1979]
Natural substrates and products in Rattus norvegicus: role in detoxification of hydrogen sulfide that is generated by the colonic flora [Weisiger 1981]
Substrates and products in Rattus norvegicus: 2-mercaptoethanol + S-adenosyl-L-methionine -> S-methyl-2-mercaptoethanol + S-adenosyl-L-homocysteine [Borchardt 1978, Weisiger 1979]; mercaptoacetic acid + S-adenosyl-L-methionine -> S-methylmercaptoacetic acid + S-adenosyl-L-homocysteine (i.e. thioglycolic acid) [Borchardt 1978]; not: glutathione [Borchardt 1978, Bremer 1961]; not: cysteine [Borchardt 1978, Bremer 1961]; S-3'-deoxyadenosyl-L-methionine + 2-mercaptoethanol -> S-3'-deoxyadenosyl-L-homocysteine + S-methyl-2-mercaptoethanol [Borchardt 1978]; S-3-deazaadenosyl-L-methionine + 2-mercaptoethanol -> S-3-deazaadenosyl-L-homocysteine + S-methyl-2-mercaptoethanol [Borchardt 1978]; S-8-azaadenosyl-L-methionine + 2-mercaptoethanol -> S-8-azaadenosyl-L-homocysteine + S-methyl-2-mercaptoethanol [Borchardt 1978]; S-adenosyl-L-methionine + a thiol -> S-adenosyl-L-homocysteine + a thioether (high specificity for S-adenosyl-L-methionine) [Borchardt 1978]; S-aristeromycinyl-L-methionine + 2-mercaptoethanol -> S-aristeromycinyl-L-homocysteine + S-methyl-2-mercaptoethanol [Borchardt 1978]; S-N6-methyladenosyl-L-methionine + 2-mercaptoethanol -> S-N6-methyladenosyl-L-homocysteine + S-methyl-2-mercaptoethanol [Borchardt 1978]; S-tubercidinyl-L-methionine + 2-mercaptoethanol -> S-tubercidinyl-L-homocysteine + S-methyl-2-mercaptoethanol [Borchardt 1978]; 1-methylimidazole-2-thiol + S-adenosyl-L-methionine -> 1-methyl-2-(methylthio)-1H-imidazole + S-adenosyl-L-homocysteine [Weisiger 1979, Weisiger 1981]; 2,3-dimercaptopropanol + S-adenosyl-L-methionine -> ? + S-adenosyl-L-homocysteine [Weisiger 1979, Weisiger 1981]; 2-benzimidazole thiol + S-adenosyl-L-methionine -> ? + S-adenosyl-L-homocysteine [Weisiger 1979, Weisiger 1981]; 2-mercaptobenzothiazole + S-adenosyl-L-methionine -> S-methyl-2-mercaptobenzothiazole + S-adenosyl-L-homocysteine [Weisiger 1979]; 2-mercaptopropionic acid + S-adenosyl-L-methionine -> S-methyl-2-mercaptopropionic acid + S-adenosyl-L-homocysteine [Weisiger 1979, Bremer 1961, Weisiger 1981]; 2-thioacetanilide + S-adenosyl-L-methionine -> S-methyl-2-thioacetanilide + S-adenosyl-L-homocysteine [Weisiger 1979, Weisiger 1981]; 3-mercaptopropionic acid methyl ester + S-adenosyl-L-methionine -> S-methyl-3-mercaptopropionic acid methyl ester + S-adenosyl-L-homocysteine [Weisiger 1979, Weisiger 1981]; 4-chlorothiophenol + S-adenosyl-L-methionine -> 4-chloro-S-methylphenylmercaptan + S-adenosyl-L-homocysteine [Weisiger 1979, Weisiger 1981]; 4-nitrothiophenol + S-adenosyl-L-methionine -> 4-nitro-S-methylphenylmercaptan + S-adenosyl-L-homocysteine [Weisiger 1979, Weisiger 1981]
Substrates and products in Rattus norvegicus: 6-propyl-2-thiouracil + S-adenosyl-L-methionine -> 6-propyl-S-methyl-2-thiouracil + S-adenosyl-L-homocysteine [Weisiger 1979, Weisiger 1981]; 6-thiopurine + S-adenosyl-L-methionine -> S-methyl-6-thiopurine + S-adenosyl-L-homocysteine [Weisiger 1979]; benzylmercaptan + S-adenosyl-L-methionine -> benzylmethylsulfide + S-adenosyl-L-homocysteine [Weisiger 1979]; diethylthiocarbamoyl sulfide + S-adenosyl-L-methionine -> ? + S-adenosyl-L-homocysteine [Weisiger 1979, Weisiger 1981]; L-cysteine methyl ester + S-adenosyl-L-methionine -> S-methyl-L-cysteine methyl ester + S-adenosyl-L-homocysteine [Weisiger 1979, Weisiger 1981]; mercaptoacetic acid + S-adenosyl-L-methionine -> S-methylmercaptoacetic acid + S-adenosyl-L-homocysteine [Weisiger 1979, Bremer 1961, Weisiger 1981]; N-acetyl-L-cysteine + S-adenosyl-L-methionine -> N-acetyl-S-methyl-L-cysteine + S-adenosyl-L-homocysteine [Weisiger 1979, Weisiger 1981]; phenyl sulfide + S-adenosyl-L-methionine -> ? + S-adenosyl-L-homocysteine [Weisiger 1979, Weisiger 1981]; thiophenol + S-adenosyl-L-methionine -> S-methylphenylmercaptan + S-adenosyl-L-homocysteine [Weisiger 1979]; 2-mercaptoethanol + S-adenosyl-L-methionine -> S-methyl-2-mercaptoethanol + S-adenosyl-L-homocysteine (product: i.e. 2-hydroxy-S-methyl-1-thioethane) [Bremer 1961]; methylmercaptan + S-adenosyl-L-methionine -> dimethylsulfide + S-adenosyl-L-homocysteine (i.e. methanethiol) [Bremer 1961]; not: homocysteine [Bremer 1961]; O-methylmercaptoethanol + S-adenosyl-L-methionine -> 2-methoxy-S-methyl-1-thioethane + S-adenosyl-L-homocysteine [Bremer 1961]; H2S + S-adenosyl-L-methionine -> methanethiol + S-adenosyl-L-homocysteine [Weisiger 1980]
Metals and ions in Rattus norvegicus: no stimulation by: Na+, K+, Mn2+ [Borchardt 1978]; no stimulation by: Mg2+ [Borchardt 1978]
Inhibitors (-) in Rattus norvegicus: overview: inhibition by analogs of S-adenosyl-L-homocysteine and analogs of S-adenosyl-L-methionine [Borchardt 1978]; N-ethylmaleimide (more than 50% inhibition at 0.2 mM) [Borchardt 1978]; p-chloromercuribenzoate (more than 50% inhibition at 0.1 mM) [Borchardt 1978]; S-3-deazaadenosyl-L-homocysteine [Borchardt 1978]; S-adenosyl-L-homocysteine [Borchardt 1978, Weisiger 1979]; S-Tubercidinyl-L-homocysteine [Borchardt 1978]; N-ethylmaleimide [Weisiger 1981]; p-chloromercuribenzoate [Weisiger 1981]
KM in Rattus norvegicus: 0.06 mM for S-Aristeromycinyl-L-methionine [Borchardt 1978]; 0.106 mM for S-adenosyl-L-methionine [Borchardt 1978]; 0.12 mM for S-3'-Deoxyadenosyl-L-methionine [Borchardt 1978]; 0.154 mM for S-Tubercidinyl-L-methionine [Borchardt 1978]; 0.224 mM for S-3-Deazaadenosyl-L-methionine [Borchardt 1978]; 0.719 mM for S-8-Azaadenosyl-L-methionine [Borchardt 1978]; 1.017 mM for S-N6-Methyladenosyl-L-methionine [Borchardt 1978]; 2.37 mM for 2-mercaptoethanol [Borchardt 1978]; 0.00054 mM for 4-Chlorothiophenol [Weisiger 1979, Weisiger 1981]; 0.0011 mM for phenyl sulfide [Weisiger 1979, Weisiger 1981]; 0.0028 mM for 4-Nitrothiophenol [Weisiger 1979, Weisiger 1981]; 0.012 mM for Diethylthiocarbamoyl sulfide [Weisiger 1979, Weisiger 1981]; 0.043 mM for 2-Thioacetanilide [Weisiger 1979, Weisiger 1981]; 0.11 mM for 2-Benzimidazole thiol [Weisiger 1979, Weisiger 1981]; 0.19 mM for thioglycolic acid [Weisiger 1979, Weisiger 1981]; 0.21 mM for L-cysteine methyl ester [Weisiger 1979, Weisiger 1981]; 0.4 mM for N-acetyl-L-cysteine [Weisiger 1979, Weisiger 1981]; 1 mM for 6-Propyl-2-thiouracil [Weisiger 1979, Weisiger 1981]; 1.2 mM for 2-mercaptopropionic acid [Weisiger 1979, Weisiger 1981]; 1.4 mM for 1-methylimidazol-2-thiol [Weisiger 1979, Weisiger 1981]; 1.6 mM for 2,3-Dimercaptopropanol [Weisiger 1979, Weisiger 1981]; 4.7 mM for 3-mercaptopropionic acid methyl ester [Weisiger 1979, Weisiger 1981]; 8.1 mM for 2-mercaptoethanol [Weisiger 1979, Weisiger 1981]; 0.064 mM for H2S [Weisiger 1980]; 0.24 mM for methanethiol [Weisiger 1980]
Specific activity in Rattus norvegicus: 0.01 µmol/min/mg [Weisiger 1979]
Localisation in Rattus norvegicus: microsome [Borchardt 1978, Bremer 1961, Weisiger 1981]; soluble (in extracts of liver, kidney, intestine and spleen) [Weisiger 1981]
Source tissue in Rattus norvegicus: liver [Borchardt 1978, Weisiger 1979, Bremer 1961, Weisiger 1981]; intestine [Weisiger 1981]; kidney [Weisiger 1981]; spleen [Weisiger 1981]; intestine (large bowel mucosa) [Weisiger 1980]
Subunits in Rattus norvegicus: monomer (1 * 27500, SDS-PAGE) [Weisiger 1979]; monomer (1 * 28000, SDS-PAGE) [Weisiger 1981]
Molecular weight in Rattus norvegicus: 27500 Da (1 * 27500, SDS-PAGE) [Weisiger 1979]; 28000 Da (gel filtration) [Weisiger 1979]; 28000 Da (1 * 28000, SDS-PAGE) [Weisiger 1981]
pH optimum in Rattus norvegicus: 7.8-9 (S-methylation of 2-mercaptoethanol) [Borchardt 1978]; 7.5 [Weisiger 1979, Weisiger 1981]; 9.5 (reaction rate increases with pH to at least pH 9.5) [Bremer 1961]
pH range in Rattus norvegicus: 6.6-8.6 (about 50% of maximum activity at pH 6.6 and pH 8.6) [Weisiger 1979, Weisiger 1981]
Temperature optimum in Rattus norvegicus: 37 °C (assay at) [Borchardt 1978, Weisiger 1979, Bremer 1961, Weisiger 1981]
pH stability in Rattus norvegicus: 7.9 (30°C, absence of nucleotide substrate, half-life: less than 1 min) [Borchardt 1978]
Stability in Rattus norvegicus: freezing destroys activity [Weisiger 1979]
Storage in Rattus norvegicus: 4°C, 140 mM NaCl, 10 mM Tris-chloride, pH 7.4, half-life: 4 days, best conditions of storage [Borchardt 1978]
Purification in Rattus norvegicus: partial [Borchardt 1978]
Application in Rattus norvegicus: medicine (enzyme activity in cholestatic liver) [Kim 2001]

Protein in Raphanus sativus: hmt (C6L2E7) [Itoh 2009]
Natural substrates and products in Raphanus sativus: the enzyme may be involved in the detoxification of sulfur compounds produced by the degradation of glucosinolates to release them as volatile compounds. The volatile sulfur compounds, including CH3SH and CH3SCN and methyl halides, are believed to act as insecticidal or anti-pathogenic agents. Therefore, it is speculated that the enzyme plays a role in controlling the levels of anions that can inhibit metabolic enzymes in the leaves and also to protect them from damage caused by insects or pathogens [Itoh 2009]
Substrates and products in Raphanus sativus: bisulfide + S-adenosyl-L-methionine -> methanethiol + S-adenosyl-L-homocysteine (highest activity) [Itoh 2009]; the enzyme also shows halide methyltransferase activity [Itoh 2009]; the enzyme shows no activity towards CN- [Itoh 2009]; S-adenosyl-L-methionine + bromide -> S-adenosyl-L-homocysteine + bromomethane [Itoh 2009]; S-adenosyl-L-methionine + chloride -> S-adenosyl-L-homocysteine + chloromethane (very low activity) [Itoh 2009]; S-adenosyl-L-methionine + HS- -> ? [Itoh 2009]; S-adenosyl-L-methionine + iodide -> S-adenosyl-L-homocysteine + iodomethane [Itoh 2009]; thiocyanate + S-adenosyl-L-methionine -> ? [Itoh 2009]; thiocyanate + S-adenosyl-L-methionine -> methyl thiocyanate + S-adenosyl-L-homocysteine [Itoh 2009]
KM in Raphanus sativus: 0.04 mM for thiocyanate (pH 7.0, 30°C, purified recombinant enzyme) [Itoh 2009]; 0.04 mM for thiocyanate (in 20 mM MES (pH 7.0), at 30°C) [Itoh 2009]; 0.19 mM for S-adenosyl-L-methionine (in 20 mM MES (pH 7.0), at 30°C) [Itoh 2009]; 4.47 mM for Iodide (in 20 mM MES (pH 7.0), at 30°C) [Itoh 2009]; 12.24 mM for SH- (pH 7.0, 30°C, purified recombinant enzyme) [Itoh 2009]; 12.24 mM for bisulfide (in 20 mM MES (pH 7.0), at 30°C) [Itoh 2009]; 177.3 mM for bromide (in 20 mM MES (pH 7.0), at 30°C) [Itoh 2009]; 1657 mM for chloride (in 20 mM MES (pH 7.0), at 30°C) [Itoh 2009]
Source tissue in Raphanus sativus: leaf [Itoh 2009]; leaf (highest activity in mature leaves) [Itoh 2009]; no activity in mature roots [Itoh 2009]; stem [Itoh 2009]
Subunits in Raphanus sativus: x * 29000, SDS-PAGE [Itoh 2009]; x * 27500, calculated from sequence [Itoh 2009]
Molecular weight in Raphanus sativus: 27500 Da (calculated from amino acid sequence) [Itoh 2009]; 29000 Da (SDS-PAGE) [Itoh 2009]
Cloning in Raphanus sativus: expressed in Escherichia coli [Itoh 2009]; expressed in Escherichia coli BL21(DE3) cells [Itoh 2009]
Purification in Raphanus sativus: DEAE-Toyopearl 650 M column chromatography and Ni-Sepharose column chromatography [Itoh 2009]; partial [Itoh 2009]
Names used in Raphanus sativus: HMT/HTMT [Itoh 2009]; HTMT [Itoh 2009]; S-adenosylmethionine-dependent halide/thiol methyltransferase [Itoh 2009]; S-adenosylmethionine-dependent halide/thiol methyltransferase (bifunctional enzyme) [Itoh 2009]; TMT [Itoh 2009]

Protein in Physcomitrium patens: studied in [Zhao 2012]
Substrates and products in Physcomitrium patens: dithiothreitol + S-adenosyl-L-methionine -> ? [Zhao 2012]; furfuryl thiol + S-adenosyl-L-methionine -> ? [Zhao 2012]; thiobenzoic acid + S-adenosyl-L-methionine -> methylthiobenzoate + S-adenosyl-L-homocysteine + H+ [Zhao 2012]; thiophenol + S-adenosyl-L-methionine -> ? [Zhao 2012]
Metals and ions in Physcomitrium patens: K+ (5 mM chloride salt, stimulates PpSABATH1 activity by 70%) [Zhao 2012]
Inhibitors (-) in Physcomitrium patens: Ca2+ (5 mM chloride salt, mild inhibitory effect, <25%, PpSABATH1) [Zhao 2012]; Cu2+ (5 mM chloride salt, strong inhibitory effect, 50-100%, PpSABATH1) [Zhao 2012]; Fe2+ (5 mM chloride salt, strong inhibitory effect, 50-100%, PpSABATH1) [Zhao 2012]; Fe3+ (5 mM chloride salt, strong inhibitory effect, 50-100%, PpSABATH1) [Zhao 2012]; Mg2+ (5 mM chloride salt, strong inhibitory effect, 50-100%, PpSABATH1) [Zhao 2012]; Mn2+ (5 mM chloride salt, strong inhibitory effect, 50-100%, PpSABATH1) [Zhao 2012]; Zn2+ (5 mM chloride salt, strong inhibitory effect, 50-100%, PpSABATH1) [Zhao 2012]
KM in Physcomitrium patens: 83.2 mM for thiobenzoic acid (PpSABATH1, pH 7.5, 25°C) [Zhao 2012]; 94.2 mM for S-adenosyl-L-methionine (PpSABATH1, pH 7.5, 25°C) [Zhao 2012]
kcat in Physcomitrium patens: 0.046 s-1 for thiobenzoic acid (PpSABATH1, pH 7.5, 25°C) [Zhao 2012]
Specific activity in Physcomitrium patens: 0.0696 µmol/min/mg (with thiobenzoic acid as substrate, pH 7.5, 25°C) [Zhao 2012]
Expression in Physcomitrium patens: down-regulated (2 h after treatment with 250 microM and 500 microM thiobenzoic acid expression of PpSABATH1 is down-regulated) [Zhao 2012]; up-regulated (24 h after treatment, expression of PpSABATH1 is up-regulated by eight-fold in plants treated with 250 microM thiobenzoic acid and 16-fold in plants treated with 500 microM thiobenzoic acid) [Zhao 2012]
pH optimum in Physcomitrium patens: 7.5 (PpSABATH1) [Zhao 2012]
pH stability in Physcomitrium patens: 7 (70% of its maximal enzyme activity, PpSABATH1) [Zhao 2012]; 8 (54% of its maximal enzyme activity, PpSABATH1) [Zhao 2012]; 9 (33% of its maximal enzyme activity, PpSABATH1) [Zhao 2012]
Thermal stability in Physcomitrium patens: 10 °C (loss of 20% of enzyme activity when incubated for 30 min, PpSABATH1) [Zhao 2012]; 20 °C (loss of 57% of enzyme activity when incubated for 30 min, PpSABATH1) [Zhao 2012]; 30 °C (loss of 64% of enzyme activity when incubated for 30 min, PpSABATH1) [Zhao 2012]; 50 °C (loss of 100% of enzyme activity when incubated for 30 min, PpSABATH1) [Zhao 2012]
Cloning in Physcomitrium patens: PpSABATH1 full-length cDNA cloned into the pET100/DTOPO vector in Escherichia coli [Zhao 2012]
Purification in Physcomitrium patens: purification of recombinant His-tagged PpSABATH1 protein [Zhao 2012]
Names used in Physcomitrium patens: PpSABATH1 [Zhao 2012]; SABATH methyltransferase [Zhao 2012]

Protein in Homo sapiens: high-affinity form and low-affinity form [Glauser 1992]; studied in [Weinshilboum 1979, Roediger 2000, Obach 2012, Liu 2015, Maw 2018]
Substrates and products in Homo sapiens: 2-mercaptoethanol + S-adenosyl-L-methionine -> S-methyl-2-mercaptoethanol + S-adenosyl-L-homocysteine [Glauser 1992, Weinshilboum 1979]; dithiothreitol + S-adenosyl-L-methionine -> ? + S-adenosyl-L-homocysteine [Weinshilboum 1979]; dihydroziprasidone + S-adenosyl-L-methionine -> S-methyldihydroziprasidone + S-adenosyl-L-homocysteine [Obach 2012]; (2Z)-[(4R)-1-[(1S)-1-(2-chlorophenyl)-2-methoxy-2-oxoethyl]-4-sulfanylpiperidin-3-ylidene]acetic acid + S-adenosyl-L-methionine thiol metabolite H4 of prodrug clopidogrel. The intrinsic clearance value for the S-methylation of metabolite H3 in microsomes is 98.1fold higher than that for H4; products: (2Z)-[(4R)-1-[(1S)-1-(2-chlorophenyl)-2-methoxy-2-oxoethyl]-4-(methylsulfanyl)piperidin-3-ylidene]acetic acid + S-adenosyl-L-homocysteine [Liu 2015]; (2Z)-[(4S)-1-[(1S)-1-(2-chlorophenyl)-2-methoxy-2-oxoethyl]-4-sulfanylpiperidin-3-ylidene]acetic acid + S-adenosyl-L-methionine thiol metabolite H3 of prodrug clopidogrel. The intrinsic clearance value for the S-methylation of metabolite H3 in microsomes is 98.1fold higher than that for H4; products: (2Z)-[(4S)-1-[(1S)-1-(2-chlorophenyl)-2-methoxy-2-oxoethyl]-4-(methylsulfanyl)piperidin-3-ylidene]acetic acid + S-adenosyl-L-homocysteine [Liu 2015]; S-adenosyl-L-methionine + BI 187004 -> S-adenosyl-L-homocysteine + 1-(1-methyl-1H-benzimidazole-5-carbonyl)-1,2,3,4,5,5a,10,10a-octahydroindeno[2,1-b]azepine-7-carbonitrile (BI 187004,i.e. an 11beta-hydroxysteroid dehydrogenase 1 inhibitor) [Maw 2018]
Metals and ions in Homo sapiens: no stimulation by: Ca2+ [Weinshilboum 1979]; no stimulation by: Mg2+ [Weinshilboum 1979]
Inhibitors (-) in Homo sapiens: SKF 525A [Weinshilboum 1979]; 2,3-dichloro-alpha-methylbenzylamine (in liver S-9 fraction 90% inhibition at 1 mM) [Obach 2012]; 2,3-dichloromethyl benzylamine [Liu 2015]; 2,3-dichloro-alpha-methylbenzylamine (inhibits the reaction with BI 187004) [Maw 2018]
KM in Homo sapiens: Km of high-affinity form and low-affinity form [Glauser 1992]; 0.014 mM for dihydroziprasidone (liver cytosol fraction, pH 7.4, 37°C) [Obach 2012]
Specific activity in Homo sapiens: 0.00000003 µmol/min/mg (liver cytosol fraction, pH 7.4, 37°C) [Obach 2012]
Localisation in Homo sapiens: microsome [Glauser 1992, Obach 2012, Liu 2015]; membrane [Weinshilboum 1979]
Source tissue in Homo sapiens: liver [Glauser 1992, Obach 2012, Liu 2015]; erythrocyte [Weinshilboum 1979, Roediger 2000]
pH optimum in Homo sapiens: 7.2-7.6 (high-affinity form) [Glauser 1992]; 8.8 (low-affinity form) [Glauser 1992]; 9 [Weinshilboum 1979]
Application in Homo sapiens: medicine (enzyme activity in inflammatory bowel disease) [Roediger 2000]; medicine clopidogrel, a thienopyridine antiplatelet prodrug, is metabolized by oxidation to 2-oxo-clopidogrel, followed by conversion to its pharmacologically active thiol metabolite. In liver microsomes, thiol isomers H3 and H4 are further S-methylated, and the S-methylation is inhibited by 2,3-dichloromethyl benzylamine, indicating the involvement of thiol S-methyltransferase. The intrinsic clearance value for the S-methylation of H3 in microsomes is 98.1fold higher than that for H4. The stereoselective formation of H3 from 2-oxo-clopidogrel and the stereoselective S-methylation of H3 may lead to the similar exposure levels of H3 and H4 previously reported in humans [Liu 2015]; medicine (in some patients with type 2 diabetes mellitus who are treated with 11beta-hydroxysteroid dehydrogenase inhibitor BI 187004, the plasma exposure of N-methylbenzimidazole metabolite 1-(1-methyl-1H-benzimidazole-5-carbonyl)-1,2,3,4,5,5a,10,10a-octahydroindeno[2,1-b]azepine-7-carbonitrile is 7fold higher than in the other patients. Thiol S-transferase catalyzes the formation of the metabolite) [Maw 2018]
Names used in Homo sapiens: thiol S-methyltransferase [Obach 2012]

Protein in Catharanthus roseus: studied in [Coiner 2006]
Substrates and products in Catharanthus roseus: 1,3-hexanediol + S-adenosyl-L-methionine -> ? + S-adenosyl-L-homocysteine [Coiner 2006]; 2-mercaptoacetic acid + S-adenosyl-L-methionine -> ? + S-adenosyl-L-homocysteine [Coiner 2006]; 2-mercaptopropanoic acid + S-adenosyl-L-methionine -> ? + S-adenosyl-L-homocysteine [Coiner 2006]; 3-mercaptohexan-1-ol + S-adenosyl-L-methionine -> ? + S-adenosyl-L-homocysteine [Coiner 2006]; 3-mercaptopropanoic acid + S-adenosyl-L-methionine -> ? + S-adenosyl-L-homocysteine [Coiner 2006]; 6-mercaptohexan-1-ol + S-adenosyl-L-methionine -> ? + S-adenosyl-L-homocysteine [Coiner 2006]; benzene thiol + S-adenosyl-L-methionine -> methyl phenyl sulfide + S-adenosyl-L-homocysteine [Coiner 2006]; dithiothreitol + S-adenosyl-L-methionine -> ? + S-adenosyl-L-homocysteine [Coiner 2006]; ethanethioic S-acid + S-adenosyl-L-methionine -> S-methylethanethioate + S-adenosyl-L-homocysteine [Coiner 2006]; furfuryl thiol + S-adenosyl-L-methionine -> 2-[(methylsulfanyl)methyl]furan + S-adenosyl-L-homocysteine [Coiner 2006]; guaiacol + S-adenosyl-L-methionine -> 1,2-dimethoxybenzene + S-adenosyl-L-homocysteine [Coiner 2006]; no activity with flavonoids and hydroxyl group-containing compounds, inactive with Na2S and 3-mercaptobenzoic acid, presence of carboxyl groups abolishes CrSMT1 activity, threitol, furfuryl alcohol, benzoic acid, 1,3-propandiol, 1,6-hexanediol and pyrocatechol possess negligible activity [Coiner 2006]; phenol + S-adenosyl-L-methionine -> methoxybenzene + S-adenosyl-L-homocysteine [Coiner 2006]
Inhibitors (-) in Catharanthus roseus: not inhibited by Mg2+ [Coiner 2006]; Zn2+ (ca. 90% inhibition at 1 mM, at low concentrations the effect is substrate-dependent) [Coiner 2006]
KM in Catharanthus roseus: 0.056 mM for furfuryl thiol [Coiner 2006]; 0.096 mM for S-adenosyl-L-methionine (when assayed with benzene thiol and furfuryl thiol) [Coiner 2006]; 0.218 mM for benzene thiol [Coiner 2006]
pH optimum in Catharanthus roseus: 9-9.3 (with furfuryl thiol as substrate) [Coiner 2006]
pH range in Catharanthus roseus: 6.5-11 (with furfuryl thiol as substrate) [Coiner 2006]
Temperature optimum in Catharanthus roseus: 20 °C (with furfuryl thiol as substrate) [Coiner 2006]
Temperature range in Catharanthus roseus: 10-30 °C (with furfuryl thiol as substrate) [Coiner 2006]
Cloning in Catharanthus roseus: subcloned for expression of a His-tagged recombinant protein in Escherichia coli [Coiner 2006]
Purification in Catharanthus roseus: to near homogeneity by Ni-chelation affinity chromatography [Coiner 2006]
Application in Catharanthus roseus: a few changes in key residues are sufficient to convert an OMT into a S-methyltransferase [Coiner 2006]
Names used in Catharanthus roseus: CrSMT1 [Coiner 2006]; S-methyltransferase 1 [Coiner 2006]

Protein in Arabidopsis thaliana: gene mmt [Kocsis 2003]; HOL1 (Q0WP12) [Nagatoshi Y 2009, Schmidberger 2010]
Natural substrates and products in Arabidopsis thaliana: S-adenosyl-L-methionine + a thiol -> S-adenosyl-L-homocysteine + a thioether (enzyme is not essential as methyl donor or as sulfur transport form, enzyme is involved in regulation of the free Met pool and the S-adenosyl-L-methionine level, SMM cycle, overview) [Kocsis 2003]; thiocyanate + S-adenosyl-L-methionine -> ? (AtHOL1 is involved in glucosinolate metabolism and defense against phytopathogens. CH3Cl synthesized by AtHOL1 could be considered a byproduct of NCS- metabolism) [Nagatoshi Y 2009]
Substrates and products in Arabidopsis thaliana: S-adenosyl-L-methionine + a thiol -> S-adenosyl-L-homocysteine + a thioether [Kocsis 2003]; thiocyanate + S-adenosyl-L-methionine -> ? [Nagatoshi Y 2009]; thiocyanate + S-adenosyl-L-methionine -> methyl thiocyanate + S-adenosyl-L-homocysteine [Schmidberger 2010]
KM in Arabidopsis thaliana: 0.099 mM for NCS- (wild type protein, pH not specified in the publication, temperature not specified in the publication) [Schmidberger 2010]; 0.103 mM for NCS- (V23C mutant protein, pH not specified in the publication, temperature not specified in the publication) [Schmidberger 2010]; 0.141 mM for NCS- (Y172F mutant protein, pH not specified in the publication, temperature not specified in the publication) [Schmidberger 2010]
Specific activity in Arabidopsis thaliana: 0.0434 µmol/min/mg (substrate NCS-, V23C mutant protein, pH not specified in the publication, temperature not specified in the publication) [Schmidberger 2010]; 0.0436 µmol/min/mg (substrate NCS-, wild type protein, pH not specified in the publication, temperature not specified in the publication) [Schmidberger 2010]; 0.046 µmol/min/mg (substrate NCS-, Y172F mutant protein, pH not specified in the publication, temperature not specified in the publication) [Schmidberger 2010]
Source tissue in Arabidopsis thaliana: leaf [Kocsis 2003]
Variants in Arabidopsis thaliana: constructed insertion mmt null mutant lacks the SMM cycle, but grows and reproduces normally, the mutant shows elevated S-adenosyl-L-methionine levels and reduced S-adenosyl-L-homocysteine levels as well as other amino acid contents being reduced, overview [Kocsis 2003]; V23C (not conserved active site residue, slightly improved activity, lowered stability) [Schmidberger 2010]; Y172F (reduced efficiency with Cl-) [Schmidberger 2010]
Temperature optimum in Arabidopsis thaliana: 25 °C (in vivo assay at) [Kocsis 2003]
Crystal structure in Arabidopsis thaliana: co-crystallized with S-adenosyl-L-homocysteine [Schmidberger 2010]
Cloning in Arabidopsis thaliana: His-tagged protein expressed in Escherichia coli Rosetta II (DE3) [Schmidberger 2010]
Purification in Arabidopsis thaliana: immobilized metal ion affinity chromatography, His-tag remove [Schmidberger 2010]
Names used in Arabidopsis thaliana: Met S-methyltransferase [Kocsis 2003]; methionine S-methyltransferase [Kocsis 2003]; MMT [Kocsis 2003]; AtHOL1 [Nagatoshi Y 2009]; SAM-dependent halide methyltransferase [Schmidberger 2010]

Protein in Oryza sativa: studied in [Takekawa 2012]
Substrates and products in Oryza sativa: S-adenosyl-L-methionine + thiocyanate -> S-adenosyl-L-homocysteine + methyl thiocyanate [Takekawa 2012]; thiocyanate + S-adenosyl-L-methionine -> methyl thiocyanate + S-adenosyl-L-homocysteine [Takekawa 2012]
KM in Oryza sativa: 0.145 mM for thiocyanate (0.5 mM S-adenosyl-L-methionine, pH 7.5, 25°C) [Takekawa 2012]; 0.246 mM for thiocyanate (0.5 mM S-adenosyl-L-methionine, pH 7.5, 25°C) [Takekawa 2012]
kcat in Oryza sativa: 0.000372 s-1 for thiocyanate (0.5 mM S-adenosyl-L-methionine, pH 7.5, 25°C) [Takekawa 2012]; 0.000448 s-1 for thiocyanate (0.5 mM S-adenosyl-L-methionine, pH 7.5, 25°C) [Takekawa 2012]
kcat/KM in Oryza sativa: 0.00151 mM-1 s-1 for SCN- (0.5 mM S-adenosyl-L-methionine, pH 7.5, 25°C) [Takekawa 2012]; 0.00308 mM-1 s-1 for SCN- (0.5 mM S-adenosyl-L-methionine, pH 7.5, 25°C) [Takekawa 2012]
Specific activity in Oryza sativa: 0.000822 µmol/min/mg (substrate SCN-, 0.5 mM S-adenosyl-L-methionine, pH 7.5, 25°C) [Takekawa 2012]; 0.000966 µmol/min/mg (substrate SCN-, 0.5 mM S-adenosyl-L-methionine, pH 7.5, 25°C) [Takekawa 2012]
Source tissue in Oryza sativa: leaf lamina (rice expression profile database) [Takekawa 2012]; plant (rice expression profile database) [Takekawa 2012]
Subunits in Oryza sativa: x * 26200, predicted molecular mass [Takekawa 2012]; x * 27300, predicted molecular mass [Takekawa 2012]
Molecular weight in Oryza sativa: 26200 Da (x * 26200, predicted molecular mass) [Takekawa 2012]; 27300 Da (x * 27300, predicted molecular mass) [Takekawa 2012]
Cloning in Oryza sativa: GST-fusion protein expressed in Escherichia coli BL21(DE3) [Takekawa 2012]
Purification in Oryza sativa: glutathione-Sepharose, GST part removed [Takekawa 2012]
Names used in Oryza sativa: OsHOL1 [Takekawa 2012]; OsHOL2 [Takekawa 2012]

References:
[Kim 2001] Kim, Y.H.; Joo, I. Arylamine N-methyltransferase and thiol methyltransferase activities in cholestatic rat liver induced by common bile duct ligation (2001), Exp. Mol. Med., 33, 23-28.
[Borchardt 1978] Borchardt, R.T.; Cheng, C.F. Purification and characterization of rat liver microsomal thiol methyltransferase (1978), Biochim. Biophys. Acta, 522, 340-353.
[Weisiger 1979] Weisiger, R.A.; Jakoby, W.B. Thiol S-methyltransferase from rat liver (1979), Arch. Biochem. Biophys., 196, 631-637.
[Bremer 1961] Bremer, J.; Greenberg, D.M. Enzymic methylation of foreign sulfhydryl compounds (1961), Biochim. Biophys. Acta, 46, 217-224.
[Weisiger 1981] Weisiger, R.A.; Jakoby, W.B. Thiol S-methyltransferase (1981), Methods Enzymol., 77, 257-262.
[Glauser 1992] Glauser, T.A.; Kerremans, A.L.; Weinshilboum, R.M. Human hepatic microsomal thiol methyltransferase. Assay conditions, biochemical properties, and correlation studies (1992), Drug Metab. Dispos., 20, 247-255.
[Weisiger 1980] Weisiger, R.A.; Pinkus, L.M.; Jakoby, W.B. Thiol S-methyltransferase: Suggested role in detoxication of intestinal hydrogen sulfide (1980), Biochem. Pharmacol., 29, 2885-2887.
[Weinshilboum 1979] Weinshilboum, R.M.; Sladek, S.; Klumpp, S. Human erythrocyte thiol methyltransferase: Radiochemical microassay and biochemical properties (1979), Clin. Chim. Acta, 97, 59-71.
[Roediger 2000] Roediger, W.E.; Babidge, W.J. Thiol methyltransferase activity in inflammatory bowel disease (2000), Gut, 47, 206-210.
[Kocsis 2003] Kocsis, M.G.; Ranocha, P.; Gage, D.A.; Simon, E.S.; Rhodes, D.; Peel, G.J.; Mellema, S.; Saito, K.; Awazuhara, M.; Li, C.; Meeley, R.B.; Tarczynski, M.C.; Wagner, C.; Hanson, A.D. Insertional inactivation of the methionine S-methyltransferase gene eliminates the S-methylmethionine cycle and increases the methylation ratio (2003), Plant Physiol., 131, 1808-1815.
[Coiner 2006] Coiner, H.; Schroeder, G.; Wehinger, E.; Liu, C.J.; Noel, J.P.; Schwab, W.; Schroeder, J. Methylation of sulfhydryl groups: a new function for a family of small molecule plant O-methyltransferases (2006), Plant J., 46, 193-205.
[Itoh 2009] Itoh, N.; Toda, H.; Matsuda, M.; Negishi, T.; Taniguchi, T.; Ohsawa, N. Involvement of S-adenosylmethionine-dependent halide/thiol methyltransferase (HTMT) in methyl halide emissions from agricultural plants: isolation and characterization of an HTMT-coding gene from Raphanus sativus (daikon radish) (2009), BMC Plant Biol., 9, 116.
[Nagatoshi Y 2009] Nagatoshi Y, Nakamura T. Arabidopsis HARMLESS TO OZONE LAYER protein methylates a glucosinolate breakdown product and functions in resistance to Pseudomonas syringae pv. maculicola (2009), J. Biol. Chem., 284, 19301-19309.
[Schmidberger 2010] Schmidberger, J.; James, A.; Edwards, R.; Naismith, J.; OHagan, D. Halomethane biosynthesis: Structure of a SAM-dependent halide methyltransferase from arabidopsis thaliana (2010), Angew. Chem. Int. Ed. Engl., 49, 3646-3648.
[Takekawa 2012] Takekawa, Y.; Nakamura, T. Rice OsHOL1 and OsHOL2 proteins have S-adenosyl-L-methionine-dependent methyltransferase activities toward iodide ions (2012), Plant Biotechnol., 29, 103-108.
[Obach 2012] Obach, R.S.; Prakash, C.; Kamel, A.M. Reduction and methylation of ziprasidone by glutathione, aldehyde oxidase, and thiol S-methyltransferase in humans: an in vitro study (2012), Xenobiotica, 42, 1049-1057.
[Zhao 2012] Zhao, N.; Ferrer, J.L.; Moon, H.S.; Kapteyn, J.; Zhuang, X.; Hasebe, M.; Neal Stewart, C.; Gang, D.R.; Chen, F. A SABATH Methyltransferase from the moss Physcomitrella patens catalyzes S-methylation of thiols and has a role in detoxification (2012), Phytochemistry, 81, 31-41.
[Liu 2015] Liu, C.; Chen, Z.; Zhong, K.; Li, L.; Zhu, W.; Chen, X.; Zhong, D. Human liver cytochrome P450 enzymes and microsomal thiol methyltransferase are involved in the stereoselective formation and methylation of the pharmacologically active metabolite of clopidogrel (2015), Drug Metab. Dispos., 43, 1632-1641.
[Maw 2018] Maw, H.H.; Zeng, X.; Campbell, S.; Taub, M.E.; Teitelbaum, A.M. N-Methylation of BI 187004 by thiol S-methyltransferase (2018), Drug Metab. Dispos., 46, 770-778 .